Increase, Oxidative Stress leads to Mitochondrial Injury
Key event relationship 2714, AOP-Wiki
Upstream event: Increase, Oxidative Stress
Downstream event: Mitochondrial Injury

Part of:
- Calcium overload in dopaminergic neurons of the substantia nigra leading to parkinsonian motor deficits (AOP 464)